Predicted human protein complexes, hu.MAP 2.0, confidence level 5 of 5 (1 is the highest)

Complex 00114: SDR39U1, GALNT18, FBXO21, LYZL2, EID1, IDS
Complex 00115: PPP2R2C, PPP2R2B, ZNF746, CDCA4, SIK2, SIK1, IER5
Complex 00118: DYNC1LI1, SUMF2, TTN
Complex 00121: GRIP1, FNTA, UBL3, FNTB
Complex 00123: TBC1D9B, PIP4P2, TBC1D9, CPT1A
Complex 00124: PDCD11, CEBPZ, DDX54, NOC2L
Complex 00125: TMEM160, SCCPDH, CRIPT, USP13
Complex 00127: DENND4A, METTL6, STIM1, WNK1
Complex 00133: DNAJC11, ARMC1
Complex 00135: ZNF414, SEPHS2, ANGEL1, NOP14, KDM4B, KDM4A, NOC4L, CCL22, UROS
Complex 00137: SLC25A41, EPS15, FCHO2, FCHO1, DAB2
Complex 00138: SPINK4, HTRA1, REG4
Complex 00140: MAPKAPK2, LRRC57, MACIR, STK16
Complex 00144: ZNF644, D2HGDH, ZNF462, XAGE2, EHMT1, XAGE3, EHMT2, WIZ
Complex 00152: HERPUD1, CAPN15, ATG9A
Complex 00155: ARMCX3, RANBP6, ABCC3, ATP9A
Complex 00156: CDC42BPB, PPP1R11, UBXN2B, FAM89A
Complex 00157: SCRN3, RCVRN
Complex 00160: KRTAP13-2, NIF3L1, NUDT8, AVP
Complex 00162: MBOAT7, GOLGB1, TICAM2, TMED10, TMED3, TMED9, TMED4, TMED7, TMED1, TMED2, TMED5, LIPG, STOM
Complex 00163: COX4I1, BCAP31, RER1
Complex 00165: PCDHAC1, PCDHA11, PCDHA12, PCDHA13, PCDHA10, PCDHA5, PCDHA3, PCDHA4, PCDHA7, PCDHA6, PCDHA2, PCDHA1, TCEAL2, PCDHA8, PCDHA9, MLYCD
Complex 00170: ANKRD50, PITRM1, DDX41, CLVS2, PLAA
Complex 00172: KRT6A, KRT77, KRT17, DSG1, DSC1, KRT1, KPRP, KRT5, EHF, JUP, DSP
Complex 00180: FAM110B, SPATA46, CSNK1D, CSNK1E, LONRF2, GAPVD1, ZNF618, SNX24, SNX22, PER2
Complex 00182: CYRIB, CYRIA, GFM1, IDH1
Complex 00185: ALDH1A2, RMDN1, IFIH1, MPZL1, ALDH2, LGMN, IGHG4
Complex 00194: FAM53B, NOMO2, CYB5B, ERP44, HOXA6, HOXB6, ITPKC, ZFPM1, NOMO1, MEX3A, MEN1, PXDN, FIGN
Complex 00195: MACROD1, TBCC, MAP7, HBE1
Complex 00204: FCGR2B, FCGR2A, FCGR2C, APEX1, MTTP
Complex 00207: SCGB2A2, SEMA3C, SEMA4D, NDST2, CRLF1, ECEL1, CHST3, NXPE3, VCAM1, GNPAT, IDUA
Complex 00208: AMMECR1L, PGGT1B, HEYL
Complex 00209: ARHGAP24, CTNNBIP1, GSTK1, RBM45, DKK1, WBP4, TK2
Complex 00211: PCDHGA9, PCDHGA7, PCDHGA5, PLEKHG6, PCDHGA8, MLYCD
Complex 00217: SEMA7A, LPAR3, SOAT1
Complex 00219: C16orf87, ARID5B, H2AC21, CRAMP1, H2BC13, BAHD1, GON4L, MIER1, H2BC1, H2AZ1, MIER3
Complex 00224: RHOBTB2, APBB3
Complex 00225: AKAP7, PATL1, LSM5, LSM6, POLH, LSM7, LSM1, LSM2, LSM8, LSM4, LSM3
Complex 00232: POLR1D, POLR1B, POLR1F, POLR1H, POLR1C, POLR1A, POLR3K, POLR1G, POLR1E, POLR2F, GPN3, RRN3
Complex 00240: FAM234B, LAPTM4A, DEPDC1, RUSF1, FRMD5, ABCD4